MNXR156328: 2HIBUP Ritr

Reaction: 2-hydroxy-R-ibuprofen [side 1] = 2-hydroxy-R-ibuprofen [side 2]
Mass and charge balanced. Transport between compartments.

The same reaction in each source database:
- BiGG 2HIBUP_Ritr (2HIBUP Ritr): 2-hydroxy-R-ibuprofen [cytosol] = 2-hydroxy-R-ibuprofen [endoplasmic reticulum]
- BiGG 2HIBUP_Rthv (Release of R-2-hydroxy-ibuprofen into hepatic vein): 2-hydroxy-R-ibuprofen [extracellular] = 2-hydroxy-R-ibuprofen [cytosol]
- BiGG EX_2hibup__R_e (Exchange reaction for R-2-hydroxy-ibuprofen in hepatic vein): 2-hydroxy-R-ibuprofen [model boundary] = 2-hydroxy-R-ibuprofen [extracellular]
